Regulog: IscR2 - Rhodospirillales
Species: Rhodospirillales
Database: RegPrecise 3
Biological process: Iron-sulfur cluster biogenesis
Effector: Iron-sulfur cluster redox state
Regulator family: Rrf2
Regulator type: Transcription factor
Regulation mode: activator (repressor)
Genomes: Gluconacetobacter diazotrophicus PAl 5 (8 genes); Azospirillum sp. B510 (8 genes); Rhodospirillum rubrum ATCC 11170 (7 genes); Gluconobacter oxydans 621H (6 genes); Granulibacter bethesdensis CGDNIH1 (8 genes); Rhodospirillum centenum SW (8 genes); Acetobacter pasteurianus IFO 3283-01 (8 genes)
Most common sites: AATCAGGACTGATTTGGTCCGTTAT, AATCAGGACTAAATTGGTCCTGTAT, AAAGAGTACCAATTTAGTCCTGATA, AATCAGGACTTAGCAAGTCTTGAAT, AAACAGGACTTAATTGGTCCAGTTA, AATGTGTACCAGTTTGGTCCGATTT

Regulated gene orthologs, most conserved first:
- iscR2 (Iron-sulfur cluster regulator IscR): 7 of 7 genomes (Gdia_3308, AZL_c04260, Rru_A2574, GOX0099, GbCGDNIH1_1326, RC1_0494, APA01_16630)
- sufB (Iron-sulfur cluster assembly protein SufB): 7 of 7 genomes (Gdia_3309, AZL_c04270, Rru_A2573, GOX0098, GbCGDNIH1_1325, RC1_0493, APA01_16620)
- sufC (Iron-sulfur cluster assembly ATPase protein SufC): 7 of 7 genomes (Gdia_3310, AZL_c04280, Rru_A2572, GOX0097, GbCGDNIH1_1324, RC1_0492, APA01_16610)
- sufD (Iron-sulfur (Fe-S) assembly protein SufD): 7 of 7 genomes (Gdia_3311, AZL_c04290, Rru_A2571, GOX0096, GbCGDNIH1_1323, RC1_0491, APA01_16600)
- sufS (cysteine desulfurase SufS): 7 of 7 genomes (Gdia_3312, AZL_c04300, Rru_A2570, GOX0095, GbCGDNIH1_1322, RC1_0490, APA01_16590)
- sufT (Iron sulfur cluster assembly protein SufT): 7 of 7 genomes (Gdia_3314, AZL_c04320, Rru_A2569, GOX0094, GbCGDNIH1_1320, RC1_0488, APA01_16570)
- sufA (Iron binding protein SufA for iron-sulfur cluster assembly): 6 of 7 genomes (Gdia_3315, AZL_c04330, Rru_A2568, GbCGDNIH1_1319, RC1_0487, APA01_16560)
- sufE2 (Putative iron-sulfur cluster assembly scaffold protein for SUF system, SufE2): 5 of 7 genomes (Gdia_3313, AZL_c04310, GbCGDNIH1_1321, RC1_0489, APA01_16580)
